Organism: Mus musculus

Receptors in cell-cell communication lists:
- Lamp1 (Lysosome-associated membrane glycoprotein 1): listed by OmniPath ligrecextra; PMID 20382373

Ligand: Q6PCW7